Organism: Homo sapiens

Regulation collected from pathway and interaction resources:
- Binding partners, no direction known: [this gene product] [HINT, HPRD, HuRI, InnateDB, IntAct; PMID 24367089, 16189514, 19060904, 25416956, 31515488, 32296183]; LNX1 [HPRD, HuRI, IntAct, SPIKE; PMID 16189514, 25416956, 29892012, 32296183, 17145710]; NUDT18 [HPRD, IntAct, SPIKE; PMID 16189514, 19060904, 31515488, 17145710]; TSC22D4 [HINT, IntAct; PMID 33961781, 25416956]; VIM [HPRD, SPIKE; PMID 16189514, 17145710]; VPS25 [HPRD, SPIKE; PMID 16189514, 17145710]

Intercellular roles and location: intracellular

Target: APIP
Identifier: Q96GX9
Protein name: Methylthioribulose-1-phosphate dehydratase